iCstrKCNa01FB23 (BioModels MODEL2304270005): Vitamin B6 metabolism
Organism: Corynebacterium striatum
9 reactions and 6 genes.

- D-Erythrose 4-phosphate + H2O + NAD+ <-> 4-Phospho-D-erythronate + 2 H+ + NADH in the cytosol. Erythrose 4-phosphate dehydrogenase (EC 1.2.1.72), encoded by WP_086891444.
- 4-Phospho-D-erythronate + NAD+ <-> H+ + NADH + 2-Oxo-3-hydroxy-4-phosphobutanoate in the cytosol. Erythronate 4-phosphate (4per) dehydrogenase (EC 1.1.1.290), no gene assigned.
- L-Glutamate + 2-Oxo-3-hydroxy-4-phosphobutanoate <-> 2-Oxoglutarate + O-Phospho-4-hydroxy-L-threonine in the cytosol. O-Phospho-4-hydroxy-L-threonine:2-oxoglutarate aminotransferase (EC 2.6.1.52), encoded by WP_086891783.
- H2O + Pyridoxamine 5'-phosphate -> Phosphate + Pyridoxamine in the cytosol. Hypothetical enyme (EC 3.1.3.74), encoded by WP_086892370.
- ATP + Pyridoxamine -> ADP + H+ + Pyridoxamine 5'-phosphate in the cytosol. Pyridoxamine kinase (EC 2.7.1.35), encoded by WP_086892367.
- H2O + Pyridoxine 5'-phosphate -> Phosphate + Pyridoxine in the cytosol. Pyridoxine 5-phosphate phosphatase (EC 3.1.3.74), encoded by WP_086892367 or WP_086892370.
- ATP + Pyridoxine -> ADP + H+ + Pyridoxine 5'-phosphate in the cytosol. Pyridoxine kinase (EC 2.7.1.35), encoded by WP_086892367.
- ATP + Pyridoxal -> ADP + H+ + Pyridoxal 5'-phosphate in the cytosol. Pyridoxal kinase (EC 2.7.1.35), encoded by WP_086892367.
- H2O + Pyridoxal 5'-phosphate -> Phosphate + Pyridoxal in the cytosol. Pyridoxal 5-phosphate phosphatase (EC 3.1.3.74), encoded by WP_086890592 or WP_086892367 or WP_086892370 or WP_086892444.

Genes: WP_086891444, WP_086892370, WP_086891783, WP_086892367, WP_086890592, WP_086892444